MNXR193913: reaction in the MetaNetX namespace

Reaction: acetyl-CoA (MNXM1104266) + an [acetoin dehydrogenase E2 protein] N6-dihydrolipoyl-L-lysine (MNXM1133951) = an [acetoin dehydrogenase E2 protein] N6-S-acetyldihydrolipoyl-L-lysine (MNXM1133953) + CoA (MNXM727276)
Mass and charge balanced.
Compounds:
- acetyl-CoA (MNXM1104266; chebi:57288), C23H34N7O17P3S, charge -4, SMILES CC(=O)SCCNC(=O)CCNC(=O)[C@H](O)C(C)(C)COP(=O)([O-])OP(=O)([O-])OC[C@H]1O[C@@H](N2C=NC3=C2N=CN=C3N)[C@H](O)[C@@H]1OP(=O)([O-])[O-]
- an [acetoin dehydrogenase E2 protein] N6-dihydrolipoyl-L-lysine (MNXM1133951; metacycM:Acetoin-Dehydrogenase-E2-Dihydrolipoate), C15H28N2O2S2*2, charge 0, SMILES [*]CC(=O)C(CCCCNC(=O)CCCCC(S)CCS)N[*]
- an [acetoin dehydrogenase E2 protein] N6-S-acetyldihydrolipoyl-L-lysine (MNXM1133953; metacycM:Acetoin-Dehydrogenase-E2-acetyl-DH-lipoyl), C17H30N2O3S2*2, charge 0, SMILES [*]CC(=O)[C@H](CCCCNC(=O)CCCCC(S)CCSC(C)=O)N[*]
- CoA (MNXM727276; chebi:57287), C21H32N7O16P3S, charge -4, SMILES CC(C)(COP(=O)([O-])OP(=O)([O-])OC[C@H]1O[C@@H](N2C=NC3=C2N=CN=C3N)[C@H](O)[C@@H]1OP(=O)([O-])[O-])[C@@H](O)C(=O)NCCC(=O)NCCS

The same reaction in each source database:
- MetaCyc RXN-22436: acetyl-CoA + an [acetoin dehydrogenase E2 protein] N6-dihydrolipoyl-L-lysine <= coenzyme A + an [acetoin dehydrogenase E2 protein] N6-S-acetyldihydrolipoyl-L-lysine
